Type: synthetic organic

Targets:
1. α1A-adrenoceptor [ADRA1A] (agonist, full agonist; pKi 6.2-6.7; human; PMID 20978120, 34355529)
2. α1A-adrenoceptor [ADRA1A] (agonist, full agonist; pEC50 8.5-9.2; human; PMID 20978120, 34355529)
3. α1B-adrenoceptor [ADRA1B] (agonist, partial agonist; pKi 5.1; human; PMID 34355529)
4. α1B-adrenoceptor [ADRA1B] (agonist, partial agonist; pEC50 8.1; human; PMID 34355529)
5. α1D-adrenoceptor [Adra1d] (agonist, full agonist; pKi 6.9; rat; PMID 7969082)
6. α1D-adrenoceptor [ADRA1D] (agonist, full agonist; pEC50 6.9; human; PMID 34355529)
7. α1D-adrenoceptor [ADRA1D] (agonist, full agonist; pKi 5.5; human; PMID 34355529)

Ligand: cirazoline